Curated chemical-gene interactions, Comparative Toxicogenomics Database
Organism: Rattus norvegicus

The compound results in increased expression of protein:
- Naglu, Nos2, Ptgs2, Tnf (PMID 26523793)
- Bax, Casp3 (PMID 26991019)
- Bcl2, Hspa1a (PMID 12690470)
- Nlrp3, Pycard (PMID 36094782)
- Nox4 (PMID 30368988)

The compound results in decreased expression of protein:
- Cbs, Cth, Gclc, Hmox1, Nqo1, Txnrd1 (PMID 26523793)
- Bax (PMID 12690470)
- Bcl2 (PMID 26991019)
- Chrm1 (PMID 19409444)

The compound results in increased activity of protein:
- Casp3, Casp8 (PMID 19096828)
- Gpt (PMID 26991019)

The compound results in increased expression of mRNA:
- Chrm1, Chrnb2 (PMID 19409444)
- Gsdmd (PMID 36094782)

The compound affects the expression of mRNA:
- Ache, Bche (PMID 19409444)

The compound results in decreased phosphorylation of protein:
- Akt1, Mtor (PMID 36094782)

The compound results in increased secretion of protein:
- Il18, Il1b (PMID 36094782)

The compound affects the localization of protein:
- Nfe2l2, Rela (PMID 26523793)

The compound results in decreased expression of mRNA:
- Slc18a3, Slc5a7 (PMID 19409444)

The compound results in increased cleavage of protein:
- Casp1 (PMID 36094782)

The compound results in decreased activity of protein:
- Cat (PMID 26523793)

Interactions in context:
- the compound results in decreased expression of and results in decreased activity of ACHE protein (PMID 19409444)
- sodium bisulfide inhibits the reaction [the compound results in decreased phosphorylation of AKT1 protein] (PMID 36094782)
- sodium bisulfide inhibits the reaction [the compound results in increased expression of BAX protein] (PMID 26991019)
- the compound inhibits the reaction [Cisplatin results in increased expression of BAX protein] (PMID 12690470)
- sodium bisulfide inhibits the reaction [the compound results in decreased expression of BCL2 protein] (PMID 26991019)
- the compound inhibits the reaction [Cisplatin results in decreased expression of BCL2 protein] (PMID 12690470)
- sodium bisulfide inhibits the reaction [the compound results in increased cleavage of CASP1 protein] (PMID 36094782)
- sodium bisulfide inhibits the reaction [the compound results in increased expression of CASP3 protein] (PMID 26991019)
- sodium bisulfide inhibits the reaction [the compound results in decreased activity of CAT protein] (PMID 26523793, 26991019)
- sodium bisulfide inhibits the reaction [the compound results in decreased expression of GCLC protein] (PMID 26523793)
- sodium bisulfide inhibits the reaction [the compound results in increased activity of GPT protein] (PMID 26991019)
- 2-(4-morpholinyl)-8-phenyl-4H-1-benzopyran-4-one inhibits the reaction [sodium bisulfide inhibits the reaction [the compound results in increased expression of GSDMD mRNA]] (PMID 36094782)
- sodium bisulfide inhibits the reaction [the compound results in increased expression of GSDMD mRNA] (PMID 36094782)
- sodium bisulfide inhibits the reaction [the compound results in decreased expression of HMOX1 protein] (PMID 26523793)
- the compound inhibits the reaction [Cisplatin results in decreased expression of HSPA1A protein] (PMID 12690470)
- 2-(4-morpholinyl)-8-phenyl-4H-1-benzopyran-4-one inhibits the reaction [sodium bisulfide inhibits the reaction [the compound results in increased secretion of IL18 protein]] (PMID 36094782)
- sodium bisulfide inhibits the reaction [the compound results in increased secretion of IL18 protein] (PMID 36094782)
- 2-(4-morpholinyl)-8-phenyl-4H-1-benzopyran-4-one inhibits the reaction [sodium bisulfide inhibits the reaction [the compound results in increased secretion of IL1B protein]] (PMID 36094782)
- sodium bisulfide inhibits the reaction [the compound results in increased secretion of IL1B protein] (PMID 36094782)
- sodium bisulfide inhibits the reaction [the compound results in decreased phosphorylation of MTOR protein] (PMID 36094782)
- sodium bisulfide inhibits the reaction [the compound results in increased expression of NAGLU protein] (PMID 26523793)
- sodium bisulfide inhibits the reaction [the compound affects the localization of NFE2L2 protein] (PMID 26523793)
- 2-(4-morpholinyl)-8-phenyl-4H-1-benzopyran-4-one inhibits the reaction [sodium bisulfide inhibits the reaction [the compound results in increased expression of NLRP3 protein]] (PMID 36094782)
- sodium bisulfide inhibits the reaction [the compound results in increased expression of NLRP3 protein] (PMID 36094782)
- sodium bisulfide inhibits the reaction [the compound results in increased expression of NOS2 protein] (PMID 26523793)
- 2-(2-chlorophenyl)-4-methyl-5-(pyridin-2-ylmethyl)-1H-pyrazolo(4,3-c)pyridine-3,6(2H,5H)-dione inhibits the reaction [the compound results in increased expression of NOX4 protein] (PMID 30368988)
- [sodium bisulfide results in increased abundance of Hydrogen Sulfide] inhibits the reaction [the compound results in increased expression of NOX4 protein] (PMID 30368988)
- sodium bisulfide inhibits the reaction [the compound results in decreased expression of NQO1 protein] (PMID 26523793)
- sodium bisulfide inhibits the reaction [the compound results in increased expression of PTGS2 protein] (PMID 26523793)
- 2-(4-morpholinyl)-8-phenyl-4H-1-benzopyran-4-one inhibits the reaction [sodium bisulfide inhibits the reaction [the compound results in increased expression of PYCARD protein]] (PMID 36094782)
- sodium bisulfide inhibits the reaction [the compound results in increased expression of PYCARD protein] (PMID 36094782)
- sodium bisulfide inhibits the reaction [the compound affects the localization of RELA protein] (PMID 26523793)
- sodium bisulfide inhibits the reaction [the compound results in increased expression of TNF protein] (PMID 26523793)
- sodium bisulfide inhibits the reaction [the compound results in decreased expression of TXNRD1 protein] (PMID 26523793)

Effects on cell and tissue processes:
- the compound results in increased apoptotic process, in Kidney Tubules, Proximal (PMID 23619997)
- Hydrogen Sulfide inhibits the reaction [the compound results in decreased ATP biosynthetic process], in Liver (PMID 26991019)
- the compound results in decreased ATP biosynthetic process, in Liver (PMID 26991019)
- [sodium bisulfide results in increased abundance of Hydrogen Sulfide] inhibits the reaction [the compound results in decreased cellular metabolic process], in Hepatocytes, Cells, Cultured (PMID 30368988)
- the compound results in decreased cellular metabolic process, in Hepatocytes, Cells, Cultured (PMID 30368988)
- sodium bisulfide inhibits the reaction [the compound results in increased detection of oxidative stress], in Kidney (PMID 26523793)
- the compound results in increased detection of oxidative stress, in Kidney (PMID 26523793)
- sodium bisulfide inhibits the reaction [the compound results in decreased glutathione biosynthetic process], in Liver (PMID 26991019)
- sodium bisulfide inhibits the reaction [the compound results in increased glutathione biosynthetic process], in Kidney (PMID 26523793)
- the compound results in decreased glutathione biosynthetic process, in Liver (PMID 26991019)
- the compound results in increased glutathione biosynthetic process, in Kidney (PMID 26523793)
- sodium bisulfide inhibits the reaction [the compound results in decreased glutathione peroxidase activity], in Kidney (PMID 26523793)
- sodium bisulfide inhibits the reaction [the compound results in decreased glutathione peroxidase activity], in Liver (PMID 26991019)
- the compound results in decreased glutathione peroxidase activity, in Kidney (PMID 26523793)
- the compound results in decreased glutathione peroxidase activity, in Liver (PMID 26991019)
- sodium bisulfide inhibits the reaction [the compound results in decreased glutathione transferase activity], in Kidney (PMID 26523793)
- sodium bisulfide inhibits the reaction [the compound results in decreased glutathione transferase activity], in Liver (PMID 26991019)
- the compound results in decreased glutathione transferase activity, in Kidney (PMID 26523793)
- the compound results in decreased glutathione transferase activity, in Liver (PMID 26991019)
- the compound results in decreased hydrogen sulfide biosynthetic process, in Kidney (PMID 26523793)
- the compound results in decreased hydrogen sulfide biosynthetic process, in Liver (PMID 26991019)
- sodium bisulfide inhibits the reaction [the compound results in increased lipid catabolic process], in Liver (PMID 26991019)
- [sodium bisulfide results in increased abundance of Hydrogen Sulfide] inhibits the reaction [[the compound results in increased lipid catabolic process] which results in increased abundance of Malondialdehyde], in Hepatocytes, Cells, Cultured (PMID 30368988)
- the compound results in increased lipid catabolic process, in Liver (PMID 26991019)
- the compound results in increased lipid catabolic process, in Hepatocytes, Cells, Cultured (PMID 30368988)
- [the compound results in increased lipid catabolic process] which results in increased abundance of Malondialdehyde, in Hepatocytes, Cells, Cultured (PMID 30368988)
- 2-(4-morpholinyl)-8-phenyl-4H-1-benzopyran-4-one inhibits the reaction [sodium bisulfide inhibits the reaction [the compound results in increased pyroptosis]], in Kidney, Epithelial Cells, Cell Line (PMID 36094782)
- sodium bisulfide inhibits the reaction [the compound results in increased pyroptosis], in Kidney, Epithelial Cells, Cell Line (PMID 36094782)
- the compound results in increased pyroptosis, in Kidney, Epithelial Cells, Cell Line (PMID 36094782)
- 2-(2-chlorophenyl)-4-methyl-5-(pyridin-2-ylmethyl)-1H-pyrazolo(4,3-c)pyridine-3,6(2H,5H)-dione inhibits the reaction [the compound results in increased reactive oxygen species biosynthetic process], in Hepatocytes, Cells, Cultured (PMID 30368988)
- sodium bisulfide inhibits the reaction [the compound results in increased reactive oxygen species biosynthetic process], in Kidney, Epithelial Cells, Cell Line (PMID 36094782)
- [sodium bisulfide results in increased abundance of Hydrogen Sulfide] inhibits the reaction [the compound results in increased reactive oxygen species biosynthetic process], in Hepatocytes, Cells, Cultured (PMID 30368988)
- the compound results in increased reactive oxygen species biosynthetic process, in Hepatocytes, Cells, Cultured (PMID 30368988)
- the compound results in increased reactive oxygen species biosynthetic process, in Kidney, Epithelial Cells, Cell Line (PMID 36094782)
- sodium bisulfide inhibits the reaction [the compound results in increased release of cytochrome c from mitochondria], in Liver (PMID 26991019)
- the compound results in increased release of cytochrome c from mitochondria, in Liver (PMID 26991019)
- sodium bisulfide inhibits the reaction [the compound results in decreased superoxide dismutase activity], in Kidney (PMID 26523793)
- sodium bisulfide inhibits the reaction [the compound results in decreased superoxide dismutase activity], in Liver (PMID 26991019)
- the compound results in decreased superoxide dismutase activity, in Kidney (PMID 26523793)
- the compound results in decreased superoxide dismutase activity, in Liver (PMID 26991019)

Compound: uranyl acetate (MeSH C005460)
